Pathway figure: Macrophages and Metabolic Reprograming in the Tumor Microenvironment
Paper: Macrophages and Metabolic Reprograming in the Tumor Microenvironment. Jin Liu, et al. Front Oncol. 2022;12:795159. PMC8885627, F1
Text mining of the figure suggests these Homo sapiens genes: CXCL12, IK, CXCL8

Caption: Regulation of metabolic rewiring upon macrophage cells activation. The TAM-derived hypoxia and glucose metabolism products favor neoangiogenesis through endothelial growth factor A (VEGFA), adrenomedullin (AMD), C-X-C motif chemokine ligand 8 (CXCL8), and CXCL12. In the meantime, the FABP5 and the metabolite of glycolysis favor the tumor progression by expression of IL-6 and PD-L1 through NF-κB pathway signaling inhibiting CD8+ T cells anti-tumor effects.
